A glycan

Properties:
  Composition: (Gal)2 (L3,6-Anhydro-Gal2Me)2 (S)1

Name of this glycan: (Gal)2 (L3,6-Anhydro-Gal2Me)2 (S)1
KEGG glycan G07485

Cross-references:
  CCSD
  :
  19488
